Reaction: allantoin racemase
KEGG reaction R03925

Equation
(S)-Allantoin <=> (R)(-)-Allantoin

Compounds
- (R)(-)-Allantoin (C02348, C4H6N4O3)
- (S)-Allantoin (C02350, C4H6N4O3)

Substrate-product pairs
- (R)(-)-Allantoin / (S)-Allantoin (RC01027)

Pathways
- Purine metabolism (map00230)
- Metabolic pathways (map01100)
- Microbial metabolism in diverse environments (map01120)

Enzymes
- allantoin racemase (EC 5.1.99.3)

Orthologs
- allantoin racemase (hpxA, K16841)

Cross-references
- RHEA: 10807
